Baclofen (JP19/USP/INN)
KEGG drug D00241
Also called: Kemstro (TN); Lioresal (TN)

[Properties]
* Formula: C10H12ClNO2
* Exact mass: 213.0557
* Mol weight: 213.66

[Efficacy]
* Antispasmodic, Muscle relaxant, GABA-B receptor agonist

[Diseases]
* Multiple sclerosis

[Targets]
* GABBR

[Pathways of the targets]
* cAMP signaling pathway (hsa04024)
* Neuroactive ligand-receptor interaction (hsa04080)
* GABAergic synapse (hsa04727)

[Class]
* Neuropsychiatric agent
* DG01565  GABA-B receptor agonist
* Musculo-skeletal system agent
* DG02029  Muscle relaxant
* DG01974  Centrally acting muscle relaxant

[Products]
* BACLOFEN (A-S Medication Solutions), BACLOFEN (A-S Medication Solutions), BACLOFEN (A-S Medication Solutions), BACLOFEN (A-S Medication Solutions), BACLOFEN (A-S Medication Solutions), BACLOFEN (A-S Medication Solutions), BACLOFEN (A-S Medication Solutions), BACLOFEN (A-S Medication Solutions), BACLOFEN (ANI Pharmaceuticals), BACLOFEN (Advagen Pharma Limited), BACLOFEN (Advagen Pharma Limited), BACLOFEN (Advagen Pharma Ltd.,), BACLOFEN (Advagen Pharma), BACLOFEN (Advanced Rx Pharmacy of Tennessee), BACLOFEN (Advanced Rx Pharmacy of Tennessee), BACLOFEN (Advanced Rx Pharmacy of Tennessee), BACLOFEN (Advanced Rx Pharmacy of Tennessee), BACLOFEN (Advanced Rx Pharmacy of Tennessee), BACLOFEN (Advanced Rx Pharmacy of Tennessee), BACLOFEN (Advanced Rx of Tennessee), BACLOFEN (Advanced Rx of Tennessee), BACLOFEN (Advanced Rx of Tennessee), BACLOFEN (Advanced Rx of Tennessee), BACLOFEN (Advanced Rx of Tennessee), BACLOFEN (Advanced Rx of Tennessee), BACLOFEN (Advanced Rx of Tennessee), BACLOFEN (American Health Packaging), BACLOFEN (Aphena Pharma Solutions - Tennessee), BACLOFEN (Aphena Pharma Solutions - Tennessee), BACLOFEN (Aphena Pharma Solutions - Tennessee), BACLOFEN (Aphena Pharma Solutions - Tennessee), BACLOFEN (Aphena Pharma Solutions - Tennessee), BACLOFEN (Aphena Pharma Solutions - Tennessee), BACLOFEN (Aphena Pharma Solutions - Tennessee), BACLOFEN (Asclemed USA), BACLOFEN (Asclemed USA), BACLOFEN (Atlantic Biologicals Corp.), BACLOFEN (Aurobindo Pharma Limited), BACLOFEN (Aurobindo Pharma Limited), BACLOFEN (AvPAK), BACLOFEN (AvPAK), BACLOFEN (Bryant Ranch Prepack), BACLOFEN (Bryant Ranch Prepack), BACLOFEN (Bryant Ranch Prepack), BACLOFEN (Bryant Ranch Prepack), BACLOFEN (Bryant Ranch Prepack), BACLOFEN (Bryant Ranch Prepack), BACLOFEN (Bryant Ranch Prepack), BACLOFEN (Bryant Ranch Prepack), BACLOFEN (Bryant Ranch Prepack), BACLOFEN (Bryant Ranch Prepack), BACLOFEN (Bryant Ranch Prepack), BACLOFEN (Bryant Ranch Prepack), BACLOFEN (Bryant Ranch Prepack), BACLOFEN (Bryant Ranch Prepack), BACLOFEN (Bryant Ranch Prepack), BACLOFEN (Bryant Ranch Prepack), BACLOFEN (Bryant Ranch Prepack), BACLOFEN (Bryant Ranch Prepack), BACLOFEN (Bryant Ranch Prepack), BACLOFEN (Bryant Ranch Prepack), BACLOFEN (Bryant Ranch Prepack), BACLOFEN (Bryant Ranch Prepack), BACLOFEN (Bryant Ranch Prepack), BACLOFEN (Bryant Ranch Prepack), BACLOFEN (Bryant Ranch Prepack), BACLOFEN (Bryant Ranch Prepack), BACLOFEN (Bryant Ranch Prepack), BACLOFEN (Bryant Ranch Prepack), BACLOFEN (Bryant Ranch Prepack), BACLOFEN (Bryant Ranch Prepack), BACLOFEN (Bryant Ranch Prepack), BACLOFEN (Bryant Ranch Prepack), BACLOFEN (Bryant Ranch Prepack), BACLOFEN (Bryant Ranch Prepack), BACLOFEN (Bryant Ranch Prepack), BACLOFEN (Bryant Ranch Prepack), BACLOFEN (Bryant Ranch Prepack), BACLOFEN (Bryant Ranch Prepack), BACLOFEN (Bryant Ranch Prepack), BACLOFEN (Bryant Ranch Prepack), BACLOFEN (Bryant Ranch Prepack), BACLOFEN (Cardinal Health 107), BACLOFEN (Cardinal Health 107), BACLOFEN (Cardinal Health 107), BACLOFEN (Chartwell RX), BACLOFEN (Coupler LLC), BACLOFEN (Direct_Rx), BACLOFEN (Direct_rx), BACLOFEN (Eywa Pharma), BACLOFEN (Golden State Medical Supply), BACLOFEN (HAWAII REPACK), BACLOFEN (INTRATHECAL) (MAIA Pharmaceuticals), BACLOFEN (Lannett Company), BACLOFEN (Lifestar Pharma LLC), BACLOFEN (MAlA Pharmaceuticals), BACLOFEN (MAlA Pharmaceuticals), BACLOFEN (Major Pharmaceuticals), BACLOFEN (Major Pharmaceuticals), BACLOFEN (Major Pharmaceuticals), BACLOFEN (Marlex Pharmaceuticals), BACLOFEN (Medcore LLC), BACLOFEN (Method Pharmaceuticals LLC), BACLOFEN (NCS HealthCare of KY), BACLOFEN (NCS HealthCare of KY), BACLOFEN (Nexus Pharmaceuticals LLC), BACLOFEN (Northstar RxLLC), BACLOFEN (Northwind Health Company), BACLOFEN (NuCare Pharmaceuticals), BACLOFEN (NuCare Pharmaceuticals), BACLOFEN (NuCare Pharmaceuticals), BACLOFEN (PD-Rx Pharmaceuticals), BACLOFEN (PD-Rx Pharmaceuticals), BACLOFEN (PD-Rx Pharmaceuticals), BACLOFEN (PD-Rx Pharmaceuticals), BACLOFEN (PD-Rx Pharmaceuticals), BACLOFEN (PD-Rx Pharmaceuticals), BACLOFEN (PD-Rx Pharmaceuticals), BACLOFEN (PHOENIX RX LLC), BACLOFEN (Palmetto Pharmaceuticals), BACLOFEN (Par Health USA), BACLOFEN (Preferred Pharmaceuticals), BACLOFEN (Preferred Pharmaceuticals), BACLOFEN (Preferred Pharmaceuticals), BACLOFEN (Preferred Pharmaceuticals), BACLOFEN (Preferred Pharmaceuticals), BACLOFEN (Preferred Pharmaceuticals), BACLOFEN (Preferred Pharmaceuticals), BACLOFEN (Proficient Rx LP), BACLOFEN (Proficient Rx LP), BACLOFEN (Proficient Rx LP), BACLOFEN (Proficient Rx LP), BACLOFEN (Proficient Rx LP), BACLOFEN (Proficient Rx LP), BACLOFEN (Quality Care Products), BACLOFEN (REMEDYREPACK), BACLOFEN (REMEDYREPACK), BACLOFEN (REMEDYREPACK), BACLOFEN (REMEDYREPACK), BACLOFEN (REMEDYREPACK), BACLOFEN (REMEDYREPACK), BACLOFEN (REMEDYREPACK), BACLOFEN (REMEDYREPACK), BACLOFEN (REMEDYREPACK), BACLOFEN (REMEDYREPACK), BACLOFEN (REMEDYREPACK), BACLOFEN (Redpharm Drug), BACLOFEN (Redpharm Drug), BACLOFEN (Rising Pharma Holdings), BACLOFEN (Rosemont Pharmaceuticals LLC), BACLOFEN (SOLA Pharmaceuticals), BACLOFEN (Sagent Pharmaceuticals), BACLOFEN (Sagent Pharmaceuticals), BACLOFEN (Sagent Pharmaceuticals), BACLOFEN (Slayback Pharma LLC), BACLOFEN (TRUPHARMA), BACLOFEN (Teva Pharmaceuticals USA), BACLOFEN (Trifluent Pharma), BACLOFEN (TruPharma LLC), BACLOFEN (Unichem Pharmaceuticals (USA)), BACLOFEN (Upsher-Smith Laboratories), BACLOFEN (Wilshire Pharmaceuticals), BACLOFEN (XLCare Pharmaceuticals), BACLOFEN (Zydus Lifesciences Limited), BACLOFEN (Zydus Pharmaceuticals (USA))

[Classification]
* Anatomical Therapeutic Chemical (ATC) classification > M MUSCULO-SKELETAL SYSTEM > M03 MUSCLE RELAXANTS > M03B MUSCLE RELAXANTS, CENTRALLY ACTING AGENTS > M03BX Other centrally acting agents > M03BX01 Baclofen
* USP drug classification > Antispasticity Agents > Baclofen
* Therapeutic category of drugs in Japan > 1  Agents affecting nervous system and sensory organs > 12  Agents affecting peripheral nervous system > 124  Antispasmodics > 1249  Others
* Drug groups > Neuropsychiatric agent > DG01565  GABA-B receptor agonist
* Drug groups > Musculo-skeletal system agent > DG02029  Muscle relaxant > DG01974  Centrally acting muscle relaxant
* Target-based classification of drugs > G Protein-coupled receptors > Metabotropic glutamate receptor family > GABA (metabotropic) > GABBR
* Drugs listed in the Japanese Pharmacopoeia > Chemicals

[Comment]
* GABA (gamma-aminobutyric acid) mimetic
* Therapeutic category: 1249
* ATC code: M03BX01
* Product: D00241<JP/US>

[Cross-references]
* CAS: 1134-47-0
* PubChem: 7847307
* ChEBI: 2972
* LigandBox: D00241
* J-GLOBAL: J3.661G
